Kinase or kinase group: AMPK group
Species: Oryctolagus cuniculus
Database: Phospho.ELM

Substrates and sites (1):
- PHKA1 (phosphorylase kinase regulatory subunit alpha 1): S1018 EIKQVEFRRLSISTESQPNGG; S1020 KQVEFRRLSISTESQPNGGHS; PMID 2567185
